Regulation of uPA expression in breast epithelial and cancer cells
Glucocorticoid (GC)-Mediated Down-Regulation of Urokinase Plasminogen Activator Expression via the Serum and GC Regulated Kinase-1/Forkhead Box O3a Pathway. Travis Pew, et al. Endocrinology. 2008 May;149(5):2637-2645. PMC2329267, Figure 7

Regulation of uPA expression in breast epithelial and cancer cells. Cartoon depicting pathways implicated in the down-regulation of uPA by GCs, including the SGK-1/FOXO3a pathway reported in this paper.

Automatic matches of the figure's words to Homo sapiens gene names (unchecked): SGK1, FOXO3, JUND, JUNB, FOSL1, FOSL2, FOSB, JUN, FOS, NFKB1
